PLEKHO2 (pleckstrin homology domain containing, family O member 2)
Signalling relations curated in SPIKE. Organism: Homo sapiens.

Upstream: ATM regulates (effect not stated) PLEKHO2 by phosphorylation [Matsuoka 2007, PMID 17525332]